# GABA-A receptor, alpha4-beta3-delta
Organism: Mus musculus
Complex Portal accession: CPX-2989
Also called: GABA-A receptor alpha4-beta3-delta; GABA-A (a4-b3-d) receptor; Gamma-aminobutyric acid (GABA-A) receptor; GABRA4-GABRB3-GABRD receptor
Assembly: Heteropentamer

Ligand-gated chloride channel which acts as the main driver of fast inhibitory neurotransmission in the nervous system. GABA (CHEBI:16865), the major inhibitory neurotransmitter in the vertebrate brain, mediates neuronal inhibition by binding to the GABA/benzodiazepine receptor and opening a chloride ion-selective pore. GABA-A receptors assemble in specific combinations of receptor subunits from a pool of nineteen in a cell-type specific manner, giving rise to receptors with distinct distributions and functions in both physiological and disease states. Their many allosteric sites, which bind compounds with anticonvulsant, anti-anxiety, analgesic, sedative and anaesthetic properties make GABA-A receptors attractive drug targets.

Properties: Receptor components comprise an extracellular domain (ECD) rich in beta-sheets, a transmembrane domain (TMD) consisting of four alpha helices, and two intracellular, unstructured loops; a short M1-2 and a longer M3-4 loop, connecting the alpha-helices. The ECDs harbor the sites for the natural agonist GABA and drugs, such as benzodiazepines, while the TMD hosts the binding site for allosteric modulators such as endogenous neurosteroids.

Gene Ontology: chloride channel activity (GO:0005254); gamma-aminobutyric acid signaling pathway (GO:0007214); GABA-A receptor complex (GO:1902711); benzodiazepine receptor activity (GO:0008503); GABA-A receptor activity (GO:0004890)

Components:
Gabrd (Gamma-aminobutyric acid receptor subunit delta, UniProt P22933), 1 copy
Gabrb3 (Gamma-aminobutyric acid receptor subunit beta-3, UniProt P63080), 2 copies
Gabra4 (Gamma-aminobutyric acid receptor subunit alpha-4, UniProt Q9D6F4), 2 copies

Ligands: Gamma-aminobutyric acid (CHEBI:16865)
Rhea reactions: RHEA:29823
Evidence: biological system reconstruction evidence based on orthology evidence used in manual assertion (ECO:0005544)
References: PMID 34417930, PMID 18790874, PMID 35355020